MNXR191627: yatein synthase

Reaction: O4,O5--dimethylthujaplicatin (MNXM147807) + a reduced flavin (MNXM728238) + O2 (MNXM735438) = (-)-yatein (MNXM50741) + an oxidized flavin (MNXM729100) + 2 H2O (WATER)
Not balanced or not checked.
EC numbers: 1.14.19

The same reaction in each source database:
- MetaCyc RXN-16343 (yatein synthase): O4,O5--dimethylthujaplicatin + dioxygen + a reduced [NADPH-hemoprotein reductase] => (-)-yatein + an oxidized [NADPH-hemoprotein reductase] + 2 H2O
